Curated chemical-gene interactions, Comparative Toxicogenomics Database
Organism: Biomphalaria glabrata

Interactions in context:
- the compound inhibits the reaction [Phenylephrine results in increased expression of HSP70 mRNA] (PMID 11682614)

Compound: 1-(6-((3-methoxyestra-1,3,5(10)-trien-17-yl)amino)hexyl)-1H-pyrrole-2,5-dione (MeSH C060229)
